Organism: Homo sapiens

Regulation collected from pathway and interaction resources:
Signalling regulators without a cited paper, each inhibits [this gene product]: CREBBP, EP300, NR3C1 [Wang]
Signalling regulators without a cited paper, each activates [this gene product]: TP63 [Wang]
SP1 (Transcription factor Sp1) represses transcription of [this gene product] [ENCODE-distal, ExTRI, TRRUST, DoRothEA confidence D; PMID 16273259, 22911849, 9154804]
TFAP2C (Transcription factor AP-2 gamma) induces transcription of [this gene product] [ExTRI, NTNU.Curated; PMID 12192491, 16324689]
CRH (Corticotropin-releasing hormone) represses transcription of [this gene product] [SIGNOR; PMID 15468147]
SMAD2 (SMAD family member 2) induces transcription of [this gene product] [ExTRI, NTNU.Curated; PMID 22964108]
SMAD7 (SMAD family member 7) represses transcription of [this gene product] [ExTRI, GEREDB, TFactS, TRRUST; PMID 15023526]
hsa-miR-205-3p targets the mRNA of [this gene product] [ncRDeathDB; PMID 23297865]
hsa-miR-205-5p targets the mRNA of [this gene product] [ncRDeathDB; PMID 23297865]
Binding partners, no direction known: APC [SPIKE; PMID 20936779]; KRT5 [DIP, HINT, HPRD, IntAct; PMID 22705788, 10852826, 31995743, 8636216]; TCHP [HINT, HPRD; PMID 15731013, 15731016]

Intercellular roles and location: ecm, intracellular

Target: KRT14
Identifier: P02533
Protein name: Keratin, type I cytoskeletal 14